Relations of Homo sapiens SAR1B in Comparative Toxicogenomics Database, through Pathway Commons
This database curates links between chemicals and genes. Its gene-to-gene pairs are inferred by rule, often only because both genes are linked to the same chemical, so the cited papers may not show a direct effect.

SAR1B has its expression controlled by INS [PMID 28628672]; NOG [PMID 27188386].
SAR1B is affected by 2-methylcholine [PMID 21179406]; 3-isobutyl-1-methyl-7H-xanthine [PMID 28628672]; 4,4'-sulfonyldiphenol [PMID 34186270]; Copper [PMID 24690739]; Gold [PMID 25523186]; Lactic Acid [PMID 30851411]; Resveratrol [PMID 23557933]; Selenium [PMID 19244175]; acrolein [PMID 32699268]; all-trans-retinoic acid [PMID 21934132]; alpha-pinene [PMID 32699268]; benzo[a]pyrene [PMID 32234424]; bisphenol F [PMID 28628672]; cadmium atom [PMID 35301059]; cyclosporin A [PMID 27989131]; dexamethasone [PMID 28628672]; disulfiram [PMID 24690739]; dorsomorphin [PMID 27188386]; ethanol [PMID 29432896]; geldanamycin [PMID 26705709]; indometacin [PMID 28628672]; isotretinoin [PMID 20436886]; ivermectin [PMID 32959892]; lead(0) [PMID 31636367]; mercury dibromide [PMID 26272509, 27188386].
SAR1B is affected by methyl methanesulfonate [PMID 23649840]; methylmercury chloride [PMID 28001369]; ozone [PMID 32699268]; phenylmercury acetate [PMID 26272509, 27188386]; tert-butyl hydroperoxide [PMID 15336504]; thimerosal [PMID 27188386]; trichostatin A [PMID 24935251, 26272509, 27188386]; tunicamycin [PMID 22378314]; valproic acid [PMID 23179753, 24935251, 25979313, 26272509, 27188386, 29154799 and 1 more]; volatile organic compound [PMID 32699268]; vorinostat [PMID 27188386].